beta-D-Gal-(1->7)-alpha-D,D-Hep-(1->2)-alpha-L,D-Hep-(1->3)-alpha-L,D-Hep-(1->5)-tetra-acylated lipid A (H. pylori) (cpd46740) in ModelSEED biochemistry

formula C117H215N3O49P, charge -1, mass 2478.95; SMILES CCCCCCCCCCCCCCCCCC(=O)O[C@H](CCCCCCCCCCCCC)CC(=O)N[C@H]1[C@H](OC[C@H]2O[C@H](OP(=O)([O-])OCC[NH3+])[C@H](NC(=O)C[C@H](O)CCCCCCCCCCCCCCC)[C@@H](OC(=O)C[C@H](O)CCCCCCCCCCCCC)[C@@H]2O)O[C@H](CO[C@]2(C(=O)[O-])C[C@@H](O)[C@@H](O[C@H]3O[C@H]([C@@H](O)CO)[C@@H](O)[C@H](O[C@H]4O[C@H]([C@H](O)CO)[C@@H](O)[C@H](O)[C@@H]4O[C@H]4O[C@H]([C@H](O)CO[C@@H]5O[C@H](CO)[C@H](O)[C@H](O)[C@H]5O)[C@@H](O)[C@H](O)[C@@H]4O)[C@@H]3O)[C@@H]([C@H](O)CO)O2)[C@@H](O)[C@@H]1O; InChIKey UKJTZFZNKFKZBK-HRDYNUEFSA-M

MetaCyc CPD2DNV-17

Formed in:
- UDP-D-galactopyranose + alpha-D,D-Hep-(1->2)-alpha-L,D-Hep-(1->3)-alpha-L,D-Hep-(1->5)-tetra-acylated lipid A (H. pylori) <=> UDP + H+ + beta-D-Gal-(1->7)-alpha-D,D-Hep-(1->2)-alpha-L,D-Hep-(1->3)-alpha-L,D-Hep-(1->5)-tetra-acylated lipid A (H. pylori) (rxn59994)
Consumed in:
- UDP-glucose + beta-D-Gal-(1->7)-alpha-D,D-Hep-(1->2)-alpha-L,D-Hep-(1->3)-alpha-L,D-Hep-(1->5)-tetra-acylated lipid A (H. pylori) <=> UDP + H+ + H. pylori core oligosaccharide-lipid A (rxn57038)